Relations between molecules in a Homo sapiens pathway from PathBank.
These relations were computed from reaction records, so a cited paper may support only one of the underlying steps.

ABAT catalyses a step that precedes the step catalysed by ASNS.
ADSL catalyses a step that precedes the step catalysed by ADSS1, ADSS2, ASNS, DARS1, NARS1.
ADSS1 catalyses a step that precedes the step catalysed by ADSL [PMID 1592113, 8366112, 10958654, 15786719, 16973378]; ASNS, ASPA, ASRGL1, ASS1, CAD, DARS1, GAD1.
ADSS2 catalyses a step that precedes the step catalysed by ADSL [PMID 1302001, 1592113, 2004782, 2004783, 8366112, 10958654 and 2 more]; ASNS, ASPA, ASRGL1, ASS1, CAD, DARS1, GAD1.
ASL catalyses a step that precedes the step catalysed by ADSL.
ASNS catalyses a step that precedes the step catalysed by ABAT [PMID 2564390]; ADSL, ADSS1, ADSS2, ASPA, ASS1, CAD; ASRGL1 [PMID 2564390, 19839645]; DARS1 [PMID 2564390, 8188258]; GAD1 [PMID 1924293, 2564390, 2886907, 8088791, 10673368, 14691540 and 2 more]; NARS1 [PMID 2564390, 9421509].
ASPA catalyses a step that precedes the step catalysed by ADSS1 [PMID 1592113, 15786719, 16669630, 17027983, 17194761, 18280251]; ADSS2 [PMID 1592113, 2004783, 15786719, 16669630, 17027983, 17194761 and 1 more]; ASNS [PMID 2564390, 16669630, 17027983, 17194761, 18280251]; ASRGL1, GAD1; ASS1 [PMID 518841, 6766737, 16669630, 17027983, 17194761, 17496144 and 4 more]; CAD [PMID 19472, 2995985, 4684686, 8619816, 16669630, 17027983 and 2 more]; DARS1 [PMID 8449960, 16669630, 17027983, 17194761, 18280251].
ASRGL1 catalyses a step that precedes the step catalysed by ADSS1 [PMID 1592113, 15786719, 19839645, 22861376, 22891768, 24768817]; ADSS2 [PMID 1592113, 2004783, 15786719, 19839645, 22861376, 22891768 and 1 more]; ASNS [PMID 2564390, 19839645, 22861376, 22891768, 24768817]; ASPA, GAD1, IL4I1, NARS1; ASS1 [PMID 518841, 6766737, 17496144, 18263583, 18323623, 19006241 and 4 more]; CAD [PMID 19472, 2995985, 4684686, 8619816, 19839645, 22861376 and 2 more]; DARS1 [PMID 8449960, 19839645, 22861376, 22891768, 24768817].
ASS1 catalyses a step that precedes the step catalysed by ADSL, ASNS, DARS1, NARS1; ASL [PMID 518841, 2263616, 6766737, 6784763, 9256435, 17496144 and 3 more].
CAD catalyses a step that precedes the step catalysed by ADSS1, ASPA, ASRGL1, ASS1; ADSS2 [PMID 1592113, 2565865, 8619816]; ASNS [PMID 2564390, 2565865, 2886907, 8619816]; DARS1 [PMID 4684686, 8188258, 8619816]; GAD1 [PMID 19472, 1924293, 2565865, 4684686, 8088791, 8619816 and 4 more].
DARS1 catalyses a step that precedes the step catalysed by ADSL, ADSS1, ADSS2, ASNS, ASPA, ASRGL1, ASS1, CAD, GAD1, NARS1.
NARS1 catalyses a step that precedes the step catalysed by ADSL, ASNS, ASRGL1, DARS1.
acetic acid is consumed under control of ASPA.
(N(omega)-L-arginino)succinic acid is consumed under control of ASL.
Each of N-carbamoyl-L-aspartic acid, carbamoyl phosphate is consumed under control of CAD.
N(6)-(1,2-dicarboxyethyl)-AMP is consumed under control of ADSL, ADSS1, ADSS2.
L-glutamic acid is consumed under control of ASNS.
adenosine 5'-monophosphate is consumed under control of ADSL, ASNS, DARS1, NARS1.
Each of ammonia, hydrogen peroxide, oxaloacetic acid is consumed under control of DDO, IL4I1.
L-citrulline is consumed under control of ASS1.
beta-alanine is consumed under control of ABAT [PMID 15304357].
L-aspartic acid is consumed under control of ADSS1, ADSS2, ASNS, ASPA, ASS1, CAD, DARS1, GAD1, IL4I1.
L-asparagine is consumed under control of ASNS, NARS1; ASRGL1 [PMID 11984834].
IMP is consumed under control of ADSS1, ADSS2.
D-aspartic acid is consumed under control of DDO [PMID 1601857, 9163533, 9820813, 20603179, 25747990].
fumaric acid is consumed under control of ADSL.
L-glutamine is consumed under control of ASNS [PMID 2564390, 2886907].
N-acetyl-L-aspartic acid is consumed under control of ASPA [PMID 16669630, 17027983, 17194761].
2-oxoglutaric acid is consumed under control of ABAT.
acetic acid is used to produce N-acetyl-L-aspartic acid.
(N(omega)-L-arginino)succinic acid is used to produce L-arginine, fumaric acid.
N-carbamoyl-L-aspartic acid is used to produce L-aspartic acid, carbamoyl phosphate.
N(6)-(1,2-dicarboxyethyl)-AMP is used to produce IMP, L-aspartic acid, adenosine 5'-monophosphate, fumaric acid.
L-glutamic acid is used to produce ATP, L-aspartic acid, L-glutamine.
adenosine 5'-monophosphate is used to produce ATP, L-asparagine, L-aspartic acid, L-glutamine, N(6)-(1,2-dicarboxyethyl)-AMP.
Each of ammonia, hydrogen peroxide, oxaloacetic acid is used to produce D-aspartic acid, L-aspartic acid.
L-citrulline is used to produce (N(omega)-L-arginino)succinic acid, adenosine 5'-monophosphate.
Each of beta-alanine, 2-oxoglutaric acid is used to produce 3-oxopropanoic acid, L-glutamic acid.
L-aspartic acid is used to produce (N(omega)-L-arginino)succinic acid, L-asparagine, L-glutamic acid, N(6)-(1,2-dicarboxyethyl)-AMP, N-acetyl-L-aspartic acid, N-carbamoyl-L-aspartic acid, adenosine 5'-monophosphate, ammonia, beta-alanine, hydrogen peroxide, oxaloacetic acid.
L-asparagine is used to produce ATP, L-aspartic acid, L-glutamine, ammonia; adenosine 5'-monophosphate [PMID 911815, 1874447, 1998498, 2176490, 2785919, 3170595 and 23 more].
Each of IMP, fumaric acid is used to produce N(6)-(1,2-dicarboxyethyl)-AMP.
D-aspartic acid is used to produce ammonia, oxaloacetic acid; hydrogen peroxide [PMID 1601857, 9163533, 9820813, 20603179, 25747990].
carbamoyl phosphate is used to produce N-carbamoyl-L-aspartic acid.
L-glutamine is used to produce L-glutamic acid; adenosine 5'-monophosphate [PMID 911815, 1874447, 1998498, 2176490, 2564390, 2785919 and 25 more]; L-asparagine [PMID 2564390, 2886907].
N-acetyl-L-aspartic acid is used to produce acetic acid [PMID 16669630, 17027983, 17194761]; L-aspartic acid.
ABAT controls production of 3-oxopropanoic acid, L-glutamic acid.
ADSL controls production of N(6)-(1,2-dicarboxyethyl)-AMP, fumaric acid; adenosine 5'-monophosphate [PMID 1302001, 2004782].
Each of ADSS1, ADSS2 controls production of IMP, L-aspartic acid, N(6)-(1,2-dicarboxyethyl)-AMP.
ASL controls production of L-arginine, fumaric acid.
ASNS controls production of L-aspartic acid, L-glutamic acid, L-glutamine; L-asparagine, adenosine 5'-monophosphate [PMID 2564390, 2886907].
ASPA controls production of acetic acid [PMID 16669630, 17027983, 17194761]; L-aspartic acid, N-acetyl-L-aspartic acid.
ASRGL1 controls production of L-aspartic acid, ammonia.
ASS1 controls production of (N(omega)-L-arginino)succinic acid, adenosine 5'-monophosphate.
CAD controls production of L-aspartic acid, N-carbamoyl-L-aspartic acid, carbamoyl phosphate.
DARS1 controls production of L-aspartic acid, adenosine 5'-monophosphate.
DDO controls production of D-aspartic acid, ammonia, oxaloacetic acid; hydrogen peroxide [PMID 1601857, 9163533, 9820813, 20603179, 25747990].
GAD1 controls production of beta-alanine.
IL4I1 controls production of ammonia, hydrogen peroxide [PMID 17356132]; L-aspartic acid, oxaloacetic acid.
NARS1 controls production of L-asparagine, adenosine 5'-monophosphate.
Each of acetic acid, L-citrulline reacts with L-aspartic acid.
Each of N-carbamoyl-L-aspartic acid, N(6)-(1,2-dicarboxyethyl)-AMP reacts with phosphate(3-).
L-glutamic acid reacts with L-asparagine, adenosine 5'-monophosphate, diphosphate(4-).
adenosine 5'-monophosphate reacts with L-asparagine, diphosphate(4-), fumaric acid.
ammonia reacts with hydrogen peroxide, oxaloacetic acid.
hydrogen peroxide reacts with oxaloacetic acid.
beta-alanine reacts with 2-oxoglutaric acid.
L-aspartic acid reacts with IMP, L-glutamine, carbamoyl phosphate.
L-asparagine reacts with diphosphate(4-).

Genes (15): ABAT, ADSL, ADSS1, ADSS2, ASL, ASNS, ASPA, ASRGL1, ASS1, CAD, DARS1, DDO, GAD1, IL4I1, NARS1
Small molecules (25): (N(omega)-L-arginino)succinic acid; 2-oxoglutaric acid; 3-oxopropanoic acid; ATP; D-aspartic acid; IMP; L-arginine; L-asparagine; L-aspartic acid; L-citrulline; L-glutamic acid; L-glutamine; N(6)-(1,2-dicarboxyethyl)-AMP; N-acetyl-L-aspartic acid; N-carbamoyl-L-aspartic acid; acetic acid; adenosine 5'-monophosphate; ammonia; beta-alanine; carbamoyl phosphate; diphosphate(4-); fumaric acid; hydrogen peroxide; oxaloacetic acid; phosphate(3-)

Pathway: Canavan Disease